EC 3.6.1.3, adenosinetriphosphatase (SABIO-RK enzyme)
Other names: triphosphatase; ATPase; SV40 T-antigen; ATP phosphohydrolase; adenylpyrophosphatase; ATP monophosphatase; adenosine 5'-triphosphatase; ATP hydrolase; ATPase; complex V (mitochondrial electron transport); (Ca2+ + Mg2+)-ATPase; HCO3--ATPase; adenosine triphosphatase
Class: Hydrolases > Acting on acid anhydrides > In phosphorous-containing anhydrides

Reactions measured:
- ATP + H2O <-> ADP + Phosphate
- H2O + GTP <-> Phosphate + GDP
- H2O + CTP <-> Phosphate + CDP
- H2O + ITP <-> Phosphate + IDP